Transcription factor: SMAD7 (SMAD family member 7)
Organism: Homo sapiens
Source: CollecTRI
Content: signed transcription factor to target gene interactions collected from curated and text-mined resources

Activated targets (11):
- MMP2 (matrix metallopeptidase 2): GEREDB; PMID 14761601, 15632190
- TBXT (T-box transcription factor T): GEREDB; PMID 18359614
- CTNNB1 (catenin beta 1): TFactS; PMID 1568439, 15684397
- MYC (MYC proto-oncogene, bHLH transcription factor): GEREDB, TRRUST; PMID 15555279, 15922743
- FSHB (follicle stimulating hormone subunit beta): ExTRI, NTNU curated; PMID 15707600
- CHRD (chordin): GEREDB; PMID 18359614
- TNFSF13B (TNF superfamily member 13b): CytReg, ExTRI, NTNU curated; PMID 18334541
- CASP8 (caspase 8): ExTRI, NTNU curated; PMID 23255602
- TGFB1 (transforming growth factor beta 1): ExTRI, TRRUST; PMID 10753944, 10887185, 11180003, 11385614, 11448947, 11912247, 14600158, 15496141, 15855807, 17074765, 17928287, 19010789 and 7 more
- TIMP2 (TIMP metallopeptidase inhibitor 2): GEREDB; PMID 14761601
- TERT (telomerase reverse transcriptase): ExTRI, NTNU curated; PMID 16785237

Repressed targets (29):
- CCN2 (cellular communication network factor 2): ExTRI, GEREDB; PMID 17657819, 19397700, 19667256, 19959709, 20222112
- CDH2 (cadherin 2): GEREDB; PMID 16333029
- CDK1 (cyclin dependent kinase 1): ExTRI, GEREDB, TFactS, TRRUST; PMID 11180003, 15023526
- CDKN1A (cyclin dependent kinase inhibitor 1A): ExTRI, GEREDB, NTNU curated, TRRUST; PMID 10878024, 11180003, 12185267, 15555279, 15922743, 20104486
- CDKN2B (cyclin dependent kinase inhibitor 2B): TRRUST; PMID 15555279
- COL1A1 (collagen type I alpha 1 chain): GEREDB, TFactS; PMID 11279127, 15788410
- COL1A2 (collagen type I alpha 2 chain): ExTRI, NTNU curated, TFactS; PMID 11279127, 14520013, 16126788, 19397700, 19641518, 9886263
- COL3A1 (collagen type III alpha 1 chain): TFactS; PMID 11279127
- COL5A2 (collagen type V alpha 2 chain): TFactS; PMID 11279127
- COL6A2 (collagen type VI alpha 2 chain): TFactS; PMID 11279127
- COL6A3 (collagen type VI alpha 3 chain): TFactS; PMID 11279127
- E2F1 (E2F transcription factor 1): GEREDB; PMID 15023526
- GAST (gastrin): ExTRI, NTNU curated; PMID 21445336
- HAMP (hepcidin antimicrobial peptide): ExTRI, GEREDB, NTNU curated; PMID 20040761
- HMOX1 (heme oxygenase 1): GEREDB, TRRUST; PMID 11018038
- KRT14 (keratin 14): ExTRI, GEREDB, TFactS, TRRUST; PMID 15023526
- MAFA (MAF bZIP transcription factor A): GEREDB; PMID 16435884
- MEN1 (menin 1): GEREDB; PMID 16435884
- MMP9 (matrix metallopeptidase 9): GEREDB; PMID 15855641
- MSTN (myostatin): ExTRI, GEREDB, NTNU curated; PMID 16110474
- MUC4 (mucin 4, cell surface associated): ExTRI, NTNU curated; PMID 15184872
- PMEPA1 (prostate transmembrane protein, androgen induced 1): GEREDB; PMID 20610632
- PROM1 (prominin 1): GEREDB; PMID 20196115
- SERPINE1 (serpin family E member 1): ExTRI, NTNU curated; PMID 17438144, 18762808
- SMAD3 (SMAD family member 3): SIGNOR; PMID 30017632
- TAGLN (transgelin): ExTRI, NTNU curated; PMID 14654367
- TGFB2 (transforming growth factor beta 2): GEREDB; PMID 15855641, 19385040
- TGFBR1 (transforming growth factor beta receptor 1): TRRUST; PMID 15221015
- VEGFA (vascular endothelial growth factor A): ExTRI, GEREDB; PMID 15855641, 20631490

Targets with no sign in the literature, counted as activated by default (27):
- BCL2L11 (BCL2 like 11): GEREDB; PMID 15708859
- STRAP (serine/threonine kinase receptor associated protein): ExTRI; PMID 23438076
- NFKBIA (NFKB inhibitor alpha): ExTRI; PMID 14600158
- MTA1 (metastasis associated 1): ExTRI; PMID 22841502
- IL6 (interleukin 6): ExTRI, NTNU curated; PMID 12672795
- MET (MET proto-oncogene, receptor tyrosine kinase): TFactS, TRRUST; PMID 15339794
- IFNA1 (interferon alpha 1): ExTRI; PMID 16308570
- MAPK1 (mitogen-activated protein kinase 1): ExTRI; PMID 24090133
- ACVR1B (activin A receptor type 1B): ExTRI; PMID 12023024
- SMURF1 (SMAD specific E3 ubiquitin protein ligase 1): ExTRI; PMID 24435757
- SMAD7 (SMAD family member 7): ExTRI; PMID 10559222, 10656934, 10839991, 10887185, 12947087, 15579469, 16110474, 16278212, 22656308, 23633623
- ACTA2 (actin alpha 2, smooth muscle): ExTRI, NTNU curated; PMID 17303001
- BMP4 (bone morphogenetic protein 4): ExTRI; PMID 23633623
- IL1B (interleukin 1 beta): ExTRI; PMID 21445336
- ACTG2 (actin gamma 2, smooth muscle): GEREDB; PMID 15788410, 17475816, 18065393, 18992195, 19861282, 20628268
- APC (APC regulator of Wnt signaling pathway): ExTRI, NTNU curated; PMID 22496417
- KRT5 (keratin 5): ExTRI; PMID 17499880, 23475202
- SPTA1 (spectrin alpha, erythrocytic 1): ExTRI; PMID 10878024
- CD79A (CD79a molecule): ExTRI; PMID 11385614
- TGM1 (transglutaminase 1): ExTRI; PMID 11180003
- SKP2 (S-phase kinase associated protein 2): ExTRI; PMID 24259667
- CYP17A1 (cytochrome P450 family 17 subfamily A member 1): ExTRI; PMID 17786540
- FN1 (fibronectin 1): ExTRI, NTNU curated; PMID 12207925, 19397700
- SF1 (splicing factor 1): ExTRI; PMID 17786540
- SMURF2 (SMAD specific E3 ubiquitin protein ligase 2): ExTRI; PMID 15862290
- MMP1 (matrix metallopeptidase 1): ExTRI, NTNU curated; PMID 11502752
- MAP2K1 (mitogen-activated protein kinase kinase 1): ExTRI; PMID 11448947
